RPTN: pathway-derived functional interactions
Reactome functional interaction network. Organism: Homo sapiens.

RPTN is acted on by [catalysis] CASP14.
RPTN is functionally linked, without direction, to [same complex, shared input] CDSN, EVPL, IVL, LCE1A, LCE3D, LORICRIN, PPL, SPRR1A, SPRR1B, SPRR2A, SPRR2B, SPRR2D, SPRR2E, SPRR2F, SPRR2G, SPRR3, TGM1.